TREM-2 promotes acquired cholesteatoma-induced bone destruction by modulating TLR4 signaling pathway and osteoclasts activation
TREM-2 promotes acquired cholesteatoma-induced bone destruction by modulating TLR4 signaling pathway and osteoclasts activation. Huaili Jiang, et al. Sci Rep. 2016;6:38761. PMC5146948, F13

. The diagrammatic sketch of how TREM-2 most likely completes the bone destruction in acquired cholesteatoma.
